MNXR193264: enoyl-[acyl-carrier-protein] reductase (NADH)

Reaction: NADH + a (2E,4S)-4-methylhex-2-enoyl-[acp] + H(+) = a (4S)-4-methylhexanoyl-[acp] + NAD(+)
Mass and charge balanced.
Compounds:
- NADH (MNXM10; chebi:57945), C21H27N7O14P2, charge -2, SMILES NC(=O)C1=CN([C@@H]2O[C@H](COP(=O)([O-])OP(=O)([O-])OC[C@H]3O[C@@H](N4C=NC5=C4N=CN=C5N)[C@H](O)[C@@H]3O)[C@@H](O)[C@H]2O)C=CC1
- a (2E,4S)-4-methylhex-2-enoyl-[acp] (MNXM1133896; metacycM:4-Methylhexenoyl-ACP), C21H35N3O9PS*2, charge -1, SMILES [*]N[C@@H](COP(=O)([O-])OCC(C)(C)[C@@H](O)C(=O)NCCC(=O)NCCSC(=O)/C=C/[C@@H](C)CC)C([*])=O
- H(+) (MNXM1; mnx:PROTON), H, charge 1, SMILES [H+]
- a (4S)-4-methylhexanoyl-[acp] (MNXM1133895; metacycM:4-Methylhexanoyl-ACP), C21H37N3O9PS*2, charge -1, SMILES [*]N[C@@H](COP(=O)([O-])OCC(C)(C)[C@@H](O)C(=O)NCCC(=O)NCCSC(=O)CC[C@@H](C)CC)C([*])=O
- NAD(+) (MNXM8; chebi:57540), C21H26N7O14P2, charge -1, SMILES NC(=O)C1=CC=C[N+]([C@@H]2O[C@H](COP(=O)([O-])OP(=O)([O-])OC[C@H]3O[C@@H](N4C=NC5=C4N=CN=C5N)[C@H](O)[C@@H]3O)[C@@H](O)[C@H]2O)=C1
EC numbers: 1.3.1.9 (enoyl-[acyl-carrier-protein] reductase (NADH))

The same reaction in each source database:
- MetaCyc RXN-21616: a (4S)-4-methylhexanoyl-[acp] + NAD+ <= a (2E,4S)-4-methylhex-2-enoyl-[acp] + NADH + H+
